Reaction: reduced 2[4Fe-4S]-[ferredoxin] (MNXM1089883) + formaldehyde (MNXM1364673) + sarcosine (MNXM300) = oxidized 2[4Fe-4S]-[ferredoxin] (MNXM1089884) + N,N-dimethylglycine (MNXM464) + H2O (WATER)
Not balanced or not checked.
Compounds:
- reduced 2[4Fe-4S]-[ferredoxin] (MNXM1089883; rheaG:10002)
- formaldehyde (MNXM1364673; chebi:16842), CH2O, charge 0, SMILES [H]C([H])=O
- sarcosine (MNXM300; chebi:57433), C3H7NO2, charge 0, SMILES C[NH2+]CC(=O)[O-]
- oxidized 2[4Fe-4S]-[ferredoxin] (MNXM1089884; rheaG:10004)
- N,N-dimethylglycine (MNXM464; chebi:58251), C4H9NO2, charge 0, SMILES C[NH+](C)CC(=O)[O-]
- H2O (WATER; mnx:WATER), H2O, charge 0, SMILES [H]O[H]

The same reaction in each source database:
- Rhea: oxidized 2[4Fe-4S]-[ferredoxin] + N,N-dimethylglycine + H2O = reduced 2[4Fe-4S]-[ferredoxin] + sarcosine + formaldehyde + 2 H(+)

Names: N,N-dimethylglycine/sarcosine dehydrogenase (ferredoxin)
EC numbers: 1.5.7.3 (N,N-dimethylglycine/sarcosine dehydrogenase (ferredoxin))
Source identifiers: Rhea 74167
MetaNetX MNXR202049
